Organism: Geobacillus stearothermophilus (strain DSM 13240 / CIP 106956 / 10)

Member: Coproheme decarboxylase, gene chdC, UniProt A0A0K2H9D8, EC 1.3.98.5
  Fe-coproporphyrin III + 2 H2O2 + 2 H(+) => heme b + 2 CO2 + 4 H2O [RHEA:56516] PMID:27936663
  Fe-coproporphyrin III + H2O2 + H(+) => harderoheme III + CO2 + 2 H2O [RHEA:57940] PMID:27936663
  harderoheme III + H2O2 + H(+) => heme b + CO2 + 2 H2O [RHEA:57944] PMID:27936663
  Cofactors: Fe-coproporphyrin III
  Evidence for the pathway: by sequence model

Pathway: protoheme biosynthesis (porphyrin-containing compound metabolism) in Geobacillus stearothermophilus (strain DSM 13240 / CIP 106956 / 10).
